The Inward Rectifier K+ Channel (IRK-C) Family (TC 1.A.2)

Transporter Classification Database family. Class 1: Channels/Pores; subclass 1.A: α-Type Channels. Superfamily: VIC Superfamily. 26 transport systems.

1.A.2.1.1  ATP-activated inward rectifier K+ channel, IRK1 (also called ROMK (ROMK2) or KIR1.1) (regulated by Sur1, allowing ATP sensitivity; also activated by phosphatidylinositol 4,5-bisphosphate (PIP) with affinity to PIP controlled by protein kinase A phosphorylation (which increases affinity for PIP) and protein kinase C phosphorylation (which decreases affinity for PIP (Zeng et al., 2003). The mechanism of voltage sensitivity of IRK1 inward-rectifier K+ channel block by the polyamine, spermine, has been proposed (Shin and Lu 2005). A putative pH sensor has been identified (Rapedius et al. 2006). Closure of the Kir1.1 pH gate results from steric occlusion of the permeation path by the convergence of four leucines (or phenylalanines) at the cytoplasmic apex of the inner transmembrane helices. In the open state, K+ crosses the pH gate together with its hydration shell (Sackin et al. 2005). Alternariol (AOH), the most important mycotoxin produced by Alternaria species, which are the most common mycoflora infecting small grain cereals worldwide, causes loss of cell viability by inducing apoptosis. AOH-induced apoptosis through a mitochondria-dependent pathway is characterized by p53 activation, an opening of the mitochondrial permeability transition pore (PTP), loss of mitochondrial transmembrane potential (ΔΨm), a downstream generation of O2- and caspase 9 and 3 activation (Bensassi et al., 2012). Pharmacological inhibition of renal ROMK causes diuresis and natriuresis in the absence of kaliuresis (Garcia et al. 2013). Cholesterol binding sites in KIR channels have been identified (Rosenhouse-Dantsker 2019). The ubiquitously expressed family of inward rectifier potassium (KIR) channels, encoded by KCNJ genes, is primarily involved in cell excitability and potassium homeostasis. Disease-associated mutations in KIR proteins have been linked to aberrant inward rectifier channel trafficking (Zangerl-Plessl et al. 2019). Interfacial binding Ssites for cholesterol on Kir, Kv, K2P, and related potassium channels have been identified (Lee 2020). Decreasing pH(in) increases the sensitivity of ROMK2 channels to K+(out) by altering the properties of the selectivity filter (Dahlmann et al. 2004). Interactions of ROMK2 channels with lipid kinases DGKE and AGK may cause channel activation by localized anionic lipid synthesis (Krajewska et al. 2024).
Example: IRK1 of Homo sapiens (P48048) [Animals]
Substrates: potassium(1+), rubidium(1+), rubidium(1+), caesium(1+)
Protein: KCNJ1 (P48048) - ATP-sensitive inward rectifier potassium channel 1 - Homo sapiens (Human) - 4 TMS - Membrane / Multi-pass membrane protein
OMIM: 241200, 600359
PMIDs: 7929082, 8190102, 9099852, 15489334, 7635463, 8841184, 9002665, 9727001, 16959974
Pfam: PF01007

1.A.2.1.2  G-protein enhanced inward rectifier K channel 2, IRK1, IRK2, KCNJ2, KCNJ5, Kir2.1 (Andersen-Tawil Syndrome (ATS-1) protein; the V302M mutation causing the syndrome, alters the G-loop cytoplasmic K conduction pathway) (Bendahhou et al., 2003; Ma et al., 2007). (Blocked by chloroquine which binds in the cytoplasmic pore domain (Rodriguez-Menchaca et al., 2008)). Forms heteromultimers with Kir3.1 and Kir3.4 (Ishihara et al., 2009). A C-terminal domain is critical for the sensitivity of Kir2.1 to cholesterol (Epshtein et al., 2009). Flecainide increases Kir2.1 currents by interacting with cysteine 311, decreasing the polyamine-induced rectification (Caballero et al., 2010). The inhibitory cholesterol binding site has been identified (Fürst et al. 2014). Polyamines and Mg2+ block ion flux synergistically (Huang and Kuo 2016). Long polyamines serve a dual role as both blockers and coactivators (with PIP2) of Kir2.1 channels (Xie et al. 2005). Cytoplasmic domain structures of Kir2.1 and Kir3.1 show sites for modulating gating and rectification (Pegan et al. 2005). Loss-of-function mutations are a rare cause of long QT syndrome (Fodstad et al. 2004). Fibroblast growth factor 21 ameliorates NaV1.5 and Kir2.1 channel dysregulation in human AC16 cardiomyocytes (Li et al. 2021). The trafficking of Kir2.1 and its role in development have been reviewed (Hager et al. 2021). Cholesterol-induced suppression of Kir2 channels is mediated by decoupling at the inter-subunit interfaces (Barbera et al. 2022). CryoEM studies have revealed a well-connected network of interactions between the PIP2-binding site and the G-loop through residues R312 and H221.Moreover, the intrinsic tendency of the CTD to tether to the TMD and a movement of the secondary anionic binding site to the membrane even without PIP2 was revealed (Fernandes et al. 2022). The results revealed structural features unique to human Kir2.1. Individual protonation events change the electrostatic microenvironment of the pore, resulting in distinct, uncoordinated, and relatively long-lasting conductance states, which depend on levels of ion pooling in the pore and the maintenance of pore wetting (Maksaev et al. 2023). Subunit gating results from individual protonation events in Kir2 channels (Maksaev et al. 2023).
Example: IRK2 of Homo sapiens (P63252) [Animals]
Substrates: potassium(1+)
Protein: KCNJ2 (P63252) - Inward rectifier potassium channel 2 - Homo sapiens (Human) - 4 TMS - Membrane / Multi-pass membrane protein
Structures: 6SPZ
OMIM: 170390, 600681, 609622
PMIDs: 7696590, 7590287, 9490857, 11240146, 7840300, 18083107, 11371347, 12148092, 12163457, 15761194
Pfam: PF01007, PF08466

1.A.2.1.3  G-protein activated IRK5 (Kir3.4, KCNJ5, GIRK4) channel. The p75 neurotrophin receptor mediates cell death by activating GIRK channels through phosphatidylinositol 4,5-bisphosphate (Coulson et al., 2008). Cholesterol up-regulates neuronal GIRK channel activity (Bukiya et al. 2017). It forms an oligomeric channel with Kir3.1, transporting K+, Rb+ and spermine. The selectivity filter may be responsible for inward rectification and agonist activation as well as permeation and block by Cs+ (Makary et al. 2006). Ivermictin activates GIRK channels in a PIP2-dependent manner (Chen et al. 2017). GIRK channels function as either homomeric (i.e., GIRK2 and GIRK4) or heteromeric (e.g., GIRK1/2, GIRK1/4, and GIRK2/3) tetramers (Cui et al. 2022). Activators, such as ML297, ivermectin, and GAT1508, activate heteromeric GIRK1/2 channels better than GIRK1/4 channels with varying degrees of selectivity but not homomeric GIRK2 and GIRK4 channels. VU0529331 was the first homomeric GIRK channel activator, but it shows weak selectivity for GIRK2 over GIRK4 homomeric channels. The first highly selective small-molecule activator targeting GIRK4 homomeric channels is 3hi2one-G4 (3-[2-(3,4-dimethoxyphenyl)-2-oxoethyl]-3-hydroxy-1-(1-naphthylmethyl)-1,3-dihydro-2H-indol-2-one). 3hi2one-G4 does not activate GIRK2, GIRK1/2, or GIRK1/4 channels. The binding site of 3hi2one-G4 is formed by TMSs 1 and 2, and slide helix regions of the GIRK4 channel, near the phosphatidylinositol-4,5-bisphosphate binding site; it causes channel activation by strengthening channel-phosphatidylinositol-4,5-bisphosphate interactions. Slide helix residue L77 in GIRK4, corresponding to residue I82 in GIRK2 is a major determinant of isoform-specific selectivity (Cui et al. 2022). Cardiovascular and metabolic characteristics of KCNJ5 somatic mutations are important for primary aldosteronism (Chang et al. 2023).
Example: IRK5 or GIRK4 of Homo sapiens (P48544) [Animals]
Substrates: potassium(1+), rubidium(1+), spermine(4+)
Protein: KCNJ5 (P48544) - G protein-activated inward rectifier potassium channel 4 - Homo sapiens (Human) - 3 TMS - Membrane / Multi-pass membrane protein
OMIM: 600734
PMIDs: 8047164, 8524415, 8558261, 10659995, 8834003, 16554811, 15489334
Pfam: PF01007

1.A.2.1.4  Hepatocyte basolateral inwardly rectifying K+ channel, Kir4.2, involved in bile secretion (Hill et al., 2002). This protein is 96% identical to the human KCNJ14 or KCNJ15 of 375 aas (Q99712).
Example: Kir4.2 of Rattus norvegicus (Q91ZF1) [Animals]
Substrates: potassium(1+)
Protein: Kcnj15 (Q91ZF1) - ATP-sensitive inward rectifier potassium channel 15 - Rattus norvegicus (Rat) - 3 TMS - Membrane / Multi-pass membrane protein
PMIDs: 11804844
Pfam: PF01007

1.A.2.1.5  Cranial nerve inward rectifying K+ channel, Kir2.4 (IRK4) (Töpert et al., 1998). The human ortholog, of 436 aas, is 94% identical and is called KCMJ14 or IRK4.
Example: Kir2.4 of Rattus norvegicus (O70596) [Animals]
Substrates: potassium(1+)
Protein: Kcnj14 (O70596) - ATP-sensitive inward rectifier potassium channel 14 - Rattus norvegicus (Rat) - 4 TMS - Membrane / Multi-pass membrane protein
PMIDs: 9592090
Pfam: PF01007

1.A.2.1.6  ATP-sensitive K+ channel, Kir6.3 (Zhang et al., 2005)AnimalsKir6.3 of Danio rerio (Q5R205)
Substrates: potassium(1+)
Protein: kcnj11l (Q5R205) - Potassium inwardly-rectifying channel, subfamily J, member 11 aka Kir6.3 aka kcnj11l - Danio rerio (Zebrafish) (Brachydanio rerio) - 2 TMS - Membrane / Multi-pass membrane protein
PMIDs: 16317080
Pfam: PF01007

1.A.2.1.7  Kidney/pancreas/muscle ATP-senstive, ER/Golgi K+ channel, KATP or ROMK (Kir6.2) (Boim et al., 1995) (three alternatively spliced isoforms are called ROMK1-3). Involved in congenital hyperinsulinism (Lin et al., 2008). Regulated by Ankyrin-B (Li et al., 2010). ATP activates ATP-sensitive potassium channels composed of mutant sulfonylurea receptor 1 (SUR1) and Kir6.2 with diminished PIP2 sensitivity (Pratt and Shyng, 2011). This channel protects the myocardium from hypertrophy induced by pressure-overloading (Alvin et al., 2011). Domain organization studies show which domains in Sur and Kir6.2 interact (Wang et al. 2012). KATP channels consisting of Kir6.2 and SUR1 couple cell metabolism to membrane excitability and regulate insulin secretion in pancreatic beta cells, and mutations in the former protein can compensate for mutations in the latter (Zhou et al. 2013). Mutations cause inactivation of channel function by disrupting PIP2-dependent gating (Bushman et al. 2013). Thus, these proteins comprise part of the glucose sensing mechanism (Rufino et al. 2013). A single point mutation can confer voltage sensitivity (Kurata et al. 2010). Its involvement in type II diabetes has been reviewed by Bonfanti et al. 2015. KATP channels (Kir6.2/SUR1) in the brain and endocrine pancreas couple metabolic status to the membrane potential. In beta-cells, increases in cytosolic [ATP/ADP] inhibit KATP channel activity, leading to membrane depolarization and exocytosis of insulin granules. Mutations in ABCC8 (SUR1) or KCNJ11 (Kir6.2) can result in gain or loss of channel activity and cause neonatal diabetes (ND) or congenital hyperinsulinism (CHI), respectively. Nucleotide binding without hydrolysis switches SUR1 to stimulatory conformations. Increased affinity for ATP gives rise to ND while decreased affinty gives rise to CHI (Ortiz and Bryan 2015). Kir6.2 can associate with either SUR1 (TC# 3.A.1.208.4) or SUR2A (TC# 3.A.1.208.23) to form heteroctamers, leading to different locations and consequences (Principalli et al. 2015). IATP channels and Ca2+ influx play roles in purinergic vasotoxicity and cell death (Shibata et al. 2018). A cryo-EM structure of a hamster SUR1/rat Kir6.2 channel bound to a high-affinity sulfonylurea drug, glibenclamide, and ATP at 3.63 A resolution revealed details of the ATP and glibenclamide binding sites (Martin et al. 2017). The structure showed that glibenclamide lodges in the transmembrane bundle of the SUR1-ABC core connected to the first nucleotide binding domain near the inner leaflet of the lipid bilayer. Mutation of residues predicted to interact with glibenclamide led to reduced sensitivity to this drug (Martin et al. 2017). A bupropion binding site in ATP-sensitive potassium channels causes bupropion's modulation of hippocampal CA1 neuron excitability (Suzuki et al. 2025).
Example: ROMK of Rattus norvegicus (P70673) [Animals]
Substrates: potassium(1+)
Protein: Kcnj11 (P70673) - ATP-sensitive inward rectifier potassium channel 11 - Rattus norvegicus (Rat) - 3 TMS - Membrane / Multi-pass membrane protein
Structures: 5TWV, 6BAA, 6PZ9, 6PZA
PMIDs: 8798681, 8607800
Pfam: PF01007

1.A.2.1.8  The inward rectifier potassium channel 13, Kir 7.1, Kir1.4, or KCNJ13, of 360 aas and 2 TMSs. A splice variant expressed in mouse tissues shares organisational and functional properties with human leber amaurosis-causing mutations of this channel (Vera et al. 2019). In fact, mutations in KCNJ13 are associated with two retinal disorders; Leber congenital amaurosis (LCA) and snowflake vitreoretinal degeneration (SVD) (Toms et al. 2019). Pinacidil is a channel opener (Sun et al. 2019). It may play a role in the control of polyamine-mediated channel gating and in the blocking by intracellular magnesium. A Kir7.1 disease mutant T153I within the inner pore affects K+ conduction (Beverley et al. 2022). Kir7.1 exhibits small unitary conductance and low dependence on external potassium. Kir7.1 channels also show a phosphatidylinositol 4,5-bisphosphate (PIP(2)) dependence for opening (Hernandez et al. 2023). Retinopathy- associated Kir7.1 mutations map at the binding site for PIP(2), resulting in channel gating defects, leading to channelopathies such as snowflake vitreoretinal degeneration and Leber congenital amaurosis in blind patients. These properties may be due to its unusual structure (Hernandez et al. 2023).
Example: Kir 7.1 or KCNJ13 of Homo sapiens (O60928) [Animals]
Substrates: potassium(1+)
Protein: KCNJ13 (O60928) - Inward rectifier potassium channel 13 - Homo sapiens (Human) - 3 TMS - Membrane / Multi-pass membrane protein
OMIM: 193230, 603208
PMIDs: 9738472, 9620703, 15489334, 9878260, 18179896
Pfam: PF01007

1.A.2.1.9  The inward-rectifier K+ channel, Kir2.2, KCNJ12, KCNJN1, KCNJ18, IRK2, of 433 aas and 2 TMSs. The 3-d structure at 3.1 Å resolution is available (Tao et al., 2009). (It is 70% identical to Kir2.1 (TC # 1.A.2.1.2)). The structural basis of PIP2 activation of Kir2.2 has been presented (Hansen et al., 2011). Inward rectifier potassium channels (Kir channels) exist in a variety of cells and are involved in maintaining resting membrane potential and signal transduction in most cells, as well as connecting metabolism and membrane excitability of body cells. It is closely related to normal physiological functions of body and the occurrence and development of some diseases. The functional expression of Kir channels in vascular endothelial cells and smooth muscle cells and their changes in disease states were reviewed, especially the recent research progress of Kir channels in stem cells was introduced, in order to have a deeper understanding of Kir channels in vascular tissues and provide new ideas and directions for the treatment of related ion channel diseases (Li and Yang 2023). Cholesterol binding to a conformational state of Kir2.2 channels may destabilize the PI(4,5)P2 interactions with the channels while in the disengaged state, the destabilization occurs where the subunits interact (Beverley et al. 2024).
Example: Kir2.2 of Homo sapiens (Q14500) [Animals]
Substrates: potassium(1+)
Protein: KCNJ12 (Q14500) - ATP-sensitive inward rectifier potassium channel 12 - Homo sapiens (Human) - 3 TMS - Membrane / Multi-pass membrane protein
OMIM: 602323
PMIDs: 7859381, 8647284, 12417321, 15489334, 9430667, 18669648
Pfam: PF01007, PF08466

1.A.2.1.10  G-protein-activated inward rectifying K+ channel, Kir3.2, KATP2, KCNJ6, KCNJ7 or GIRK2 of 423 aas and 2 TMSs (Inanobe et al., 2011; Yokogawa et al. 2011). Mutations cause the Keppen-Lubinsky syndrome (Gao et al. 2022). It functions in electrical signaling in neurons and muscle cells (Weng et al. 2021), being important in regulating heart rate and neuronal excitability. It is activated by binding of the βγ-subunit complex to the cytoplasmic pore gate (Yokogawa et al. 2011). Chen et al. 2017 found that GIRK channels are activated by Ivermectin (IVM). Cholesterol binds to and upregulates GIRK channels (GIRK2 and 4), and the binding sites have been determined (Rosenhouse-Dantsker 2018). An inherited gain-of-function mutation in the human GIRK3.4 causes familial human sinus node dysfunction (SND). The increased activity of GIRK channels likely leads to a sustained hyperpolarization of pacemaker cells and thereby reduces heart rate (Kuß et al. 2019). GIRK2 channels are abundantly expressed in the heart and require that phosphatidylinositol bisphosphate (PIP2) is present so that intracellular channel-gating regulators such as Gbetagamma (Gβγ) and Na+ ions maintain the channel-open state. Li et al. 2019 determined how each regulator uses channel domain movements to control gate transitions. Na+ controls the cytosolic gate of the channel through an anti-clockwise rotation, whereas Gβγ stabilizes the transmembrane gate in the open state through a rocking movement of the cytosolic domain. Both effects altered the way by which the channel interacts with PIP2 and thereby stabilizes the open states of the respective gates (Li et al. 2019). The protein plays a role in heart atrial fibrillation-valvular heart disease (VHD) (Zhao et al. 2021). Measurements of ligand binding and channel current have been made (Usher et al. 2021). CryoEM structures of GIRK2 in the presence and absence of the cholesterol analog cholesteryl hemisuccinate (CHS) and phosphatidylinositol 4,5-bisphosphate (PIP2) reveal that CHS binds near PIP2 in lipid-facing hydrophobic pockets of the transmembrane domain, suggesting that CHS stabilizes the PIP2 interaction with the channel to promote engagement of the cytoplasmic domain with the transmembrane region (Mathiharan et al. 2021). It may play a role in Parkinson's Disease (Zhou et al. 2023). The roles of surface and mitochondrial ATP-sensitive potassium channels in cancer have been reviewed (Moon 2024).
Example: Kir3.2 of Homo sapiens (P48051) [Animals]
Substrates: potassium(1+)
Protein: KCNJ6 (P48051) - G protein-activated inward rectifier potassium channel 2 - Homo sapiens (Human) - 3 TMS - Membrane / Multi-pass membrane protein
Structures: 3sya, 3syc, 3syp
PMIDs: 7592809, 10659995, 15489334, 7796919, 7729621
Pfam: PF01007

1.A.2.1.11  Inward rectifying potassium channel 16, Kir5.1 or KCNJ16. (Potassium channel subfamily J member 16). Involved in pH and fluid regulation. It forms heteromers with Kir4.1/KCNJ10 or Kir2.1/KCNJ2. MAGI-1 anchors Kir4.1 channels (Kir4.1 homomer and Kir4.1/Kir5.1 heteromer) and contributes to basolateral K+ recycling. The Kir4.1 A167V mutation is associated with EAST/SeSAME syndrome caused by mistrafficking of the mutant channels and inhibiting their expression on the basolateral surface of tubular cells. These findings suggest that mislocalization of the Kir4.1 channels contributes to renal salt wasting. (Tanemoto et al. 2014). The KCNJ16 gene has been associated with a kidney tubulopathy phenotype, viz. disturbed acid-base homeostasis, hypokalemia and altered renal salt transport. KCNJ16 encodes for Kir5.1, which together with Kir4.1 constitutes a potassium channel located at kidney tubular cell basolateral membranes. Sendino Garví et al. 2024 discovered novel molecular targets for this genetic tubulopathy and identified statins as a potential therapeutic strategy for KCNJ16 defects in the kidney. Kir4.1/Kir5.1 of the distal convoluted tubule is required for short-term angiotensin-II-induced stimulation of the Na-Cl cotransporter (Duan et al. 2025).
Example: KCNJ16 of Homo sapiens [Animals]
Substrates: potassium(1+)
Protein: KCNJ16 (Q9NPI9) - Inward rectifier potassium channel 16 - Homo sapiens (Human) - 4 TMS - Membrane / Multi-pass membrane protein
PMIDs: 11060447, 11240146
Pfam: PF01007

1.A.2.1.12  G protein-activated inward rectifying K+ channel 1 (Kir3.1; IRK3; KCNJ3; GIRK1). Regulates the heartbeat in humans. Phosphatidylinositol bisphosphate (PIP2) activates by opening the intracelluar G-loop gate (Meng et al., 2012). Along the ion permeation pathway, three relatively narrow regions (the selectivity filter, the inner helix bundle crossing, and the cytosolic G loop) may serve as gates to control ion permeation (Meng et al. 2016). Cholesterol up-regulates neuronal GIRK channel activity (Bukiya et al. 2017). Changes in the levels of cholesterol and PI(4,5)P2 may act in concert to provide fine-tuning of Kir3 channel function (Bukiya et al. 2017). Kir3.1 forms oligomers with Kir3.4 (TC# 1.A.2.1.3) and transporters Rb+ and spermine. It has been suggested that the selectivity filter is responsible for inward rectification and agonist activation as well as permeation and block (Makary et al. 2006). Cytoplasmic domain structures of Kir2.1 and Kir3.1 show sites for modulating gating and rectification (Pegan et al. 2005). A key basic residue that coordinates PIP2 to stabilize the pre-open and open states of the transmembrane gate flips in the inhibited state to form a direct salt-bridge interaction with the cytosolic gate and destabilize its open state (Gazgalis et al. 2022).
Example: Kir3.1 (IRK3) of Homo sapiens (P48549) [Animals]
Substrates: potassium(1+), potassium(1+), rubidium(1+), spermine(4+)
Protein: KCNJ3 (P48549) - G protein-activated inward rectifier potassium channel 1 - Homo sapiens (Human) - 3 TMS - Membrane / Multi-pass membrane protein

1.A.2.1.13  ATP-sensitive inward rectifying K+ channel 8, KCNJ8 or Kir6.1. It acts with Sur2B (3.A.1.208.23). Channel activity is inhibited in oxidative stress via S-glutathionylation (Yang et al., 2011). Oxidative sensitivity is dependent on Cys176 (Yang et al., 2011). These proteins comprise part of a glucose sensing mechanism (Rufino et al. 2013). It may play a role in limb wound repair and regeneration (Zhang et al. 2020). It is inhibited by glibenclamide (glyburide), an antidiabetic sulfonylurea used in the treatment of type II diabetes (Fernandes et al. 2004). Gain-of-function mutations in Kir6.1 and regulatory (SUR1) subunits of KATP channels can cause human neonatal diabetes mellitus by altering insulin secretion (Remedi et al. 2017). Kir6.1, a component of an ATP-sensitive potassium channel, regulates natural killer cell development (Samper et al. 2024).
Example: Kir6.1 of Homo sapiens (Q15842) [Animals]
Substrates: potassium(1+)
Protein: KCNJ8 (Q15842) - ATP-sensitive inward rectifier potassium channel 8 - Homo sapiens (Human) - 3 TMS - Membrane / Multi-pass membrane protein

1.A.2.1.14  Inward rectifying potassium (K+) (IRK) channel of 426 aas and 2 TMSs, AgaP.
Example: AgaP of Anopheles gambiae (African malaria mosquito)
Substrates: potassium(1+)
Protein: A7UVQ1 - AGAP001281-PB - Anopheles gambiae (African malaria mosquito) - 3 TMS - Membrane / Multi-pass membrane protein

1.A.2.1.15  Kir1 (AgaP) K+ channel of 444 aas and 2 TMSs. Kir channels play a role in mosquito fecundity and may be promising molecular targets for the development of a new class of mosquitocides (Raphemot et al. 2014).
Example: Kir1 of Anopheles gambiae (African malaria mosquito)
Substrates: potassium(1+)
Protein: Q7PX90 - AGAP001280-PA - Anopheles gambiae (African malaria mosquito) - 4 TMS - Membrane / Multi-pass membrane protein

1.A.2.1.16  Inward rectifying K+ channel, Kir4.1, encoded by the KCNJ10 gene, of 379 aas and 2 TMSs. It is inhibited by chloroethylclonidine and pentamidine which bind in the channel (Rodríguez-Menchaca et al. 2016; Aréchiga-Figueroa et al. 2017). It is also inhibited by chloropuine which inhibits by an open pore blocking mecnanism (Marmolejo-Murillo et al. 2017). Loss-of-function mutations in the pore-forming Kir4.1 subunit cause an autosomal recessive disorder characterized by epilepsy, ataxia, sensorineural deafness and tubulopathy (SeSAME/EST syndrome) Pentamidine potently inhibited Kir4.1 channels when applied to the cytoplasmic side under inside-out patch clamp configuration (IC50 = 97nM). The block was voltage dependent. Molecular modeling predicted the binding of pentamidine to the transmembrane pore region of Kir4.1 at amino acids T127, T128 and E158. Mutation of each of these residues reduced the potency of pentamidine to block Kir4.1 channels (Aréchiga-Figueroa et al. 2017). Mutations in the KCNJ10 gene are associated with a distinctive ataxia, sensorineural hearing loss and a spasticity (Morin et al. 2020). It is regulated by kidins220 (TC# 8.A.28.1.8) (Jaudon et al. 2021). Pentamidine is a potent inhibitor of Kir4.1 (Zhang et al. 2022). Heterozygous KCNJ10 variants affecting the Kir4.1 channel cause Paroxysmal Kinesigenic Dyskinesia (Huang et al. 2024). Kir4.1/Kir5.1 of the distal convoluted tubule is required for short-term angiotensin-II-induced stimulation of the Na-Cl cotransporter (Duan et al. 2025).
Example: Kir4.1 of Homo sapiens
Substrates: potassium(1+), potassium(1+)
Protein: KCNJ10 (P78508) - ATP-sensitive inward rectifier potassium channel 10 - Homo sapiens (Human) - 2 TMS - Membrane / Multi-pass membrane protein

1.A.2.1.17  KCNJ11 or Kir6.2 or KATP of 390 aas; 96% identical to the rat homologue, TC# 1.A.2.1.7. Congenital hyperinsulinism (CHI) is characterized by persistent insulin secretion despite severe hypoglycemia. Mutations in the pancreatic ATP-sensitive K+ (K(ATP)) channel proteins sulfonylurea receptor 1 (SUR1) and Kir6.2, encoded by ABCC8 and KCNJ11, respectively, is the most common cause of the disease. Many mutations in SUR1 render the channel unable to traffic to the cell surface, thereby reducing channel function. Many studies have shown that for some SUR1 trafficking mutants, the defects could be corrected by treating cells with sulfonylureas or diazoxide (Yan et al. 2007). Inward rectifier potassium channels are characterized by a greater tendency to allow potassium to flow into the cell rather than out of it. Their voltage dependence is regulated by the concentration of extracellular potassium; as external potassium is raised, the voltage range of the channel opening shifts to more positive voltages. The inward rectification is mainly due to the blockage of outward current by internal magnesium (Tammaro and Ashcroft 2007). Kir6.2 is an ATP-sensitive potassium (KATP) channel coupling cell metabolism to electrical activity by regulating K+ fluxes across the plasma membrane. Channel closure is facilitated by ATP, which binds to the pore-forming subunit (Kir6.2). Conversely, channel opening is potentiated by phosphoinositol bisphosphate (PIP2), which binds to Kir6.2 and reduces channel inhibition by ATP. The PIP2 binding site has been identified (Haider et al. 2007). KATP channels are metabolic sensors that couple cell energetics to membrane excitability. In pancreatic beta-cells, channels formed by SUR1 and Kir6.2 regulate insulin secretion and are the targets of antidiabetic sulfonylureas. Martin et al. 2017 used cryo-EM to elucidate the structural basis of channel assembly and gating. The structure, determined in the presence of ATP and the sulfonylurea, glibenclamide, at ~6 Å resolution, revealed a closed Kir6.2 tetrameric core with four peripheral SUR1s, each anchored to a Kir6.2 by its N-terminal transmembrane domain (TMD0). Intricate interactions between TMD0, the loop following TMD0, and Kir6.2 near the proposed PIP2 binding site, and where ATP density is observed, suggest that SUR1 may contribute to ATP and PIP2 binding to enhance Kir6.2 sensitivity to both. The SUR1-ABC core is found in an unusual inward-facing conformation whereby the two nucleotide binding domains are misaligned along a two-fold symmetry axis, revealing a possible mechanism by which glibenclamide inhibits channel activity (Martin et al. 2017). a cryo-EM structure of a hamster SUR1/rat Kir6.2 channel bound to a high-affinity sulfonylurea drug glibenclamide and ATP has been solved at 3.63 Å resolution. The structure shows that glibenclamide is lodged in the transmembrane bundle of the SUR1-ABC core connected to the first nucleotide binding domain near the inner leaflet of the lipid bilayer (Martin et al. 2017). The activation of K(ATP) channels contributes to the shortening of action potential duration but is not the primary cause of extracellular K+ accumulation during early myocardial ischemia (Saito et al. 2005). KATP binds nucleotides (Usher et al. 2021). Mitochondrial KATP channels stabilize intracellular Ca2+ during hypoxia in retinal horizontal cells of goldfish (Carassius auratus) (Country and Jonz 2021). Medicinal plant products can interact with KATP (Rajabian et al. 2022). Remodeling of excitation-contraction coupling in transgenic mice expressing ATP-insensitive sarcolemmal KATP channels has been observed (Flagg et al. 2004). Thus, a compensatory increase in I(Ca) counteracts a mild activation of ATP-insensitive K(ATP) channels. Pharmacological inhibitors and ATP enrich a channel conformation in which the Kir6.2 cytoplasmic domain is closely associated with the transmembrane domain, while depleting one where the Kir6.2 cytoplasmic domain is extended away into the cytoplasm. This conformational change remodels a network of intra- and inter-subunit interactions as well as the ATP and PIP2 binding pockets. The structures resolved key contacts between the distal N-terminus of Kir6.2 and SUR1's ABC module involving residues implicated in channel function and showed a SUR1 residue, K134, participates in PIP2 binding. Molecular dynamics simulations revealed two Kir6.2 residues, K39 and R54, that mediate both ATP and PIP2 binding, suggesting a mechanism for competitive gating by ATP and PIP2 (Sung et al. 2022). The natural product, 7-hydroxycoumarin (7-HC), exhibits pharmacological properties linked to antihypertensive mechanisms of action. This relaxant effect induced by 7-HC relies on K+-channels (KATP, BKCa, and, to a lesser extent, Kv) activation and also on Ca2+ influx from sarcolemma and sarcoplasmic reticulum mobilization (inositol 1,4,5-triphosphate (IP3) and ryanodine receptors) (Jesus et al. 2022). Lymphatic contractile dysfunction in mouse models of Cantú Syndrome is oberved with KATP channel gain-of-function mutations (Davis et al. 2023). The structure of an open K (ATP) channel has revealed tandem PIP binding sites mediating the Kir6.2 and SUR1 regulatory interface (Driggers et al. 2023).
Example: Kir6.2 or KATP of Homo sapiens [Insulin secretion is regulated by ATP-sensitive potassium (KATP) channels in pancreatic β-cells. Peroxisome proliferator-activated receptors (PPAR)α ligands are used to treat dyslipidemia. A PPARα ligand, fenofibrate, and PPARγ ligands troglitazone and 15-deoxy-∆12,14-prostaglandin J2 close KATP channels and induce insulin secretion. The PPARα ligand, pemafibrate, is used to treat dyslipidemia and improves glucose intolerance in mice treated with a high fat diet and a novel selective PPARα modulator, it may affect KATP channels or insulin secretion. The effect of fenofibrate and pemafibrate (both at 100 µM) on insulin secretion was measured. Addition of fenofibrate for 10 min increased insulin secretion in low glucose conditions. The KATP channel activity was measured. Although fenofibrate (100 µM) reduced the KATP channel current, it had no effect on insulin mRNA expression (Kitamura et al. 2023). The structure of an open KATP channel revealed tandem PIP2 binding sites mediating the Kir6.2 and SUR1 regulatory interface (Driggers et al. 2024).]
Substrates: potassium(1+), potassium(1+)
Protein: KCNJ11 (Q14654) - ATP-sensitive inward rectifier potassium channel 11 - Homo sapiens (Human) - 2 TMS - Membrane / Multi-pass membrane protein
Structures: 6C3O, 6C3P

1.A.2.1.18  Inward rectifier potassium channel 4, KCNJ4, IRK3 or 4, of 445 aas. Its voltage dependence is regulated by the concentration of extracellular potassium; as external potassium is raised, the voltage range of the channel opening shifts to more positive voltages. The inward rectification is mainly due to the blockage of outward current by internal magnesium, and it can be blocked by extracellular barium and cesium. It may play a role in the control of polyamine-mediated channel gating and in the blocking by intracellular magnesium. Overexpression of KCNJ4 correlates with cancer progression and nfavorable prognosis in lung adenocarcinoma (Wu and Yu 2019).
Example: KMCJ4 of Homo sapiens
Substrates: potassium(1+)
Protein: KCNJ4 (P48050) - Inward rectifier potassium channel 4 - Homo sapiens (Human) - 3 TMS - Cell membrane / Multi-pass membrane protein
Structures: 3GJ9

1.A.2.1.19  G protein-activated inward rectifier potassium channel 3, GIRK3 or KCNJ9 of 393 aas and 2 TMSs. It is expressed in sensory neurons and spinal cord and has uses both anterograde and retrograde axonal transport (Lyu et al. 2020).
Example: GIRK3 of Homo sapiens
Substrates: potassium(1+)
Protein: KCNJ9 (Q92806) - G protein-activated inward rectifier potassium channel 3 - Homo sapiens (Human) - 3 TMS - Membrane / Multi-pass membrane protein

1.A.2.1.20  Irk2 of 453 aas and 2 TMSs and a P-loop between them. Small molecule potassium ion channel agonist/antagonist screen reveals seizure suppression via glial Irk2 activation in a Drosophila model of Dup15q syndrome (Geier et al. 2025).
Example: Irk2 of Drosophila melanogaster
Substrates: potassium(1+)
Protein: Irk2 (Q9VCL9) - GH11459p - Drosophila melanogaster (Fruit fly) - 4 TMS - Membrane / Multi-pass membrane protein

1.A.2.2.1  Prokaryotic K+-selective Kir channel KirBac1.1 (selectivity: K+ = Rb+ = Cs+ >> Li+, Na+ or NMGM) (Enkvetchakul et al., 2004), inward rectifying (Cheng et al., 2009). Closure of the Kir1.1 pH gate results from steric occlusion of the permeation path by the convergence of four leucines (or phenylalanines) at the cytoplasmic apex of the inner transmembrane helices. In the open state, K+ crosses the pH gate together with its hydration shell (Sackin et al. 2005). An inhibitory cholesterol binding site has been identified (Fürst et al. 2014). Conformational changes associated with an open activation gate have been identified, and these suggest an allosteric pathway that ties the selectivity filter to the activation gate through interactions between both transmembrane helices, the turret, the selectivity filter loop, and the pore helix. Specific residues involved in this conformational exchange that are highly conserved among human Kir channels have also been identified (Amani et al. 2020). Anionic lipids, especially cardiolipin, initiate a concerted rotation of the cytoplasmic domain subunits. This action buries ionic side chains away from the bulk water, while allowing water greater access to the K+ conduction pathway (Borcik et al. 2020). Kv1.5 channels are regulated by PKC-mediated endocytic degradation (Du et al. 2021). Pore-forming TMSs control ion selectivity and the selectivity filter conformation in the KirBac1.1 channel (Matamoros and Nichols 2021). Key functional residues involved in gating and lipid allostery of K+ Kir channels have been identified (Yekefallah et al. 2022).
Example: KirBac1.1 OF Burkholderia pseudomallei (IP7BA; gi33357898) [Proteobacteria]
Substrates: lithium(1+), sodium(1+), potassium(1+), rubidium(1+), caesium(1+)
Protein: P83698 - Inward rectifier potassium channel protein - Burkholderia pseudomallei (Pseudomonas pseudomallei) - 3 TMS - Apical cell membrane / Multi-pass membrane protein
Structures: 1P7B, 2WLL
PMIDs: 12738871, 15377794
Pfam: PF01007

1.A.2.2.2  The KirBac3.1 K+ channel (a dimer of dimers with gating visualized by atomic force microscopy (Jaroslawski et al., 2007) (regulated by binding lipids, G-proteins, nucleotides, and ions (H+, Ca2+, and Mg2+)). The 3-D structure is available (1XL6_A). The inhibitory cholesterol binding site has been identified (Fürst et al. 2014). The constricted opening in this, and presumably other, Kir channels does not impede potassium conduction (Black et al. 2020). The structural and dynamic properties of a KirBac3.1 mutant revealed the function of a highly conserved tryptophan in the transmembrane domain (Fagnen et al. 2021).
Example: KirBac3.1 of Magnetospirillum magnetotacticum (D9N164) [Proteobacteria]
Substrates: potassium(1+)
Protein: D9N164 - Inward rectifier potassium channel Kirbac3.1 - Paramagnetospirillum magnetotacticum (Aquaspirillum magnetotacticum) - 3 TMS
Structures: 1XL6, 2WLH, 2WLI, 2WLJ, 2WLK, 2WLM, 2WLN, 2WLO, 2X6A, 2X6B, 2X6C, 3ZRS, 4LP8, 1xl4, 6O9T, 6O9U, 6O9V
Pfam: PF01007

1.A.2.2.3  ATP-sensitive inward rectifying Kir K channel (Choi et al. 2010).
Example: Kir K+ channel of Chromobacterium violaceum [Bacteria]
Substrates: potassium(1+)
Protein: Q7NZ13 - Probable ATP-sensitive inward rectifier potassium channel related transmembrane protein - Chromobacterium violaceum (strain ATCC 12472 / DSM 30191 / JCM 1249 / NBRC 12614 / NCIMB 9131 / NCTC 9757) - 3 TMS

1.A.2.2.4  Putative K+ channel
Example: K+ channel of Synechocystis PCC 6803 [Cyanobacteria]
Substrates: potassium(1+)
Protein: Q6ZEQ2 - Slr5078 protein - Synechocystis sp. (strain PCC 6803 / Kazusa) - 3 TMS

1.A.2.2.5  Inward rectifier potassium channel
Example: K+ channel of Burkholderia xenovorans [Proteobacteria]
Substrates: potassium(1+)
Protein: Q146M9 - Putative inward rectifier potassium channel - Burkholderia xenovorans (strain LB400) - 2 TMS
Structures: 2QKS

1.A.2.2.6  Uncharacterized algal protein of 886 aas, largely hydrophilic with a VIC-type 2 TMS channel domain near its C-terminus.
Example: UP of Klebsormidium nitens
Protein: GAQ77942.1 - hypothetical protein KFL_000060070 - Klebsormidium nitens - 3 TMS